Zidovudine (part 2 of 2)
Homo sapiens, Comparative Toxicogenomics Database, MeSH D015215

- [Zidovudine co-treated with IFNA1 protein] results in increased expression of LAP3 mRNA (PMID 20370541)
- [Zidovudine co-treated with IFNA1 protein] results in increased expression of LGALS9 mRNA (PMID 20370541)
- [Zidovudine co-treated with IFNA1 protein] results in increased expression of LILRA1 mRNA (PMID 20370541)
- [Zidovudine co-treated with IFNA1 protein] results in increased expression of LILRB3 mRNA (PMID 20370541)
- [Zidovudine co-treated with IFNA1 protein] results in increased expression of LILRB4 mRNA (PMID 20370541)
- [Zidovudine co-treated with IFNA1 protein] results in increased expression of LY6E mRNA (PMID 20370541)
- [Zidovudine co-treated with IFNA1 protein] results in increased expression of MNDA mRNA (PMID 20370541)
- [Zidovudine co-treated with IFNA1 protein] results in increased expression of MOV10 mRNA (PMID 20370541)
- [Zidovudine co-treated with IFNA1 protein] results in increased expression of MT1G mRNA (PMID 20370541)
- [Zidovudine co-treated with IFNA1 protein] results in increased expression of MT2A mRNA (PMID 20370541)
- [Zidovudine co-treated with IFNA1 protein] results in increased expression of MX1 mRNA (PMID 20370541)
- [Zidovudine co-treated with IFNA1 protein] results in increased expression of MX2 mRNA (PMID 20370541)
- [Zidovudine co-treated with IFNA1 protein] results in increased expression of NEXN mRNA (PMID 20370541)
- [Zidovudine co-treated with IFNA1 protein] results in increased expression of NT5C3A mRNA (PMID 20370541)
- [Zidovudine co-treated with IFNA1 protein] results in increased expression of NUB1 mRNA (PMID 20370541)
- [Zidovudine co-treated with IFNA1 protein] results in increased expression of NUF2 mRNA (PMID 20370541)
- [Zidovudine co-treated with IFNA1 protein] results in increased expression of OAS1 mRNA (PMID 20370541)
- [Zidovudine co-treated with IFNA1 protein] results in increased expression of OAS2 mRNA (PMID 20370541)
- [Zidovudine co-treated with IFNA1 protein] results in increased expression of OAS3 mRNA (PMID 20370541)
- [Zidovudine co-treated with IFNA1 protein] results in increased expression of PARP9 mRNA (PMID 20370541)
- [Zidovudine co-treated with IFNA1 protein] results in increased expression of PCNA mRNA (PMID 20370541)
- [Zidovudine co-treated with IFNA1 protein] results in increased expression of PF4 mRNA (PMID 20370541)
- [Zidovudine co-treated with IFNA1 protein] results in increased expression of PIK3AP1 mRNA (PMID 20370541)
- [Zidovudine co-treated with IFNA1 protein] results in increased expression of PLSCR1 mRNA (PMID 20370541)
- [Zidovudine co-treated with IFNA1 protein] results in increased expression of RGS6 mRNA (PMID 20370541)
- [Zidovudine co-treated with IFNA1 protein] results in increased expression of RNF213 mRNA (PMID 20370541)
- [Zidovudine co-treated with IFNA1 protein] results in increased expression of RPT4 mRNA (PMID 20370541)
- [Zidovudine co-treated with IFNA1 protein] results in increased expression of RSAD2 mRNA (PMID 20370541)
- [Zidovudine co-treated with IFNA1 protein] results in increased expression of SAMD9L mRNA (PMID 20370541)
- [Zidovudine co-treated with IFNA1 protein] results in increased expression of SCIMP mRNA (PMID 20370541)
- [Zidovudine co-treated with IFNA1 protein] results in increased expression of SERPING1 mRNA (PMID 20370541)
- [Zidovudine co-treated with IFNA1 protein] results in increased expression of SHFL mRNA (PMID 20370541)
- [Zidovudine co-treated with IFNA1 protein] results in increased expression of SIGLEC1 mRNA (PMID 20370541)
- [Zidovudine co-treated with IFNA1 protein] results in increased expression of SLC22A23 mRNA (PMID 20370541)
- [Zidovudine co-treated with IFNA1 protein] results in increased expression of SLC24A4 mRNA (PMID 20370541)
- [Zidovudine co-treated with IFNA1 protein] results in increased expression of SLC7A7 mRNA (PMID 20370541)
- [Zidovudine co-treated with IFNA1 protein] results in increased expression of STAT1 mRNA (PMID 20370541)
- [Zidovudine co-treated with IFNA1 protein] results in increased expression of STAT2 mRNA (PMID 20370541)
- [Zidovudine co-treated with IFNA1 protein] results in increased expression of TCN1 mRNA (PMID 20370541)
- [Zidovudine co-treated with IFNA1 protein] results in increased expression of TCN2 mRNA (PMID 20370541)
- [Zidovudine co-treated with IFNA1 protein] results in increased expression of TLR7 mRNA (PMID 20370541)
- [Zidovudine co-treated with IFNA1 protein] results in increased expression of TNFSF10 mRNA (PMID 20370541)
- [Zidovudine co-treated with IFNA1 protein] results in increased expression of TNFSF13B mRNA (PMID 20370541)
- [Zidovudine co-treated with IFNA1 protein] results in increased expression of TNNI2 mRNA (PMID 20370541)
- [Zidovudine co-treated with IFNA1 protein] results in increased expression of TRIM22 mRNA (PMID 20370541)
- [Zidovudine co-treated with IFNA1 protein] results in increased expression of TRMT44 mRNA (PMID 20370541)
- [Zidovudine co-treated with IFNA1 protein] results in increased expression of TTC21A mRNA (PMID 20370541)
- [Zidovudine co-treated with IFNA1 protein] results in increased expression of TXLNGY mRNA (PMID 20370541)
- [Zidovudine co-treated with IFNA1 protein] results in increased expression of USP18 mRNA (PMID 20370541)
- [Zidovudine co-treated with IFNA1 protein] results in increased expression of ZNF629 mRNA (PMID 20370541)
- [Arsenic co-treated with Zidovudine co-treated with IFNG protein] results in increased expression of IL2 mRNA (PMID 23962110)
- [Zidovudine co-treated with Lamivudine] results in increased expression of IL27RA mRNA (PMID 15784690)
- Zidovudine promotes the reaction [Zalcitabine results in decreased expression of IL2RA mRNA] (PMID 7606800)
- Zidovudine promotes the reaction [Zalcitabine results in decreased expression of IL2RA protein] (PMID 7606800)
- [Zidovudine co-treated with Lamivudine] results in increased expression of KCNG1 mRNA (PMID 15784690)
- [Zidovudine co-treated with Lamivudine] results in increased expression of KLF4 mRNA (PMID 15784690)
- [Zidovudine co-treated with Lamivudine] results in increased expression of KRT7 mRNA (PMID 15784690)
- [Zidovudine co-treated with Lamivudine] results in increased expression of KYNU mRNA (PMID 15784690)
- [Zidovudine co-treated with Lamivudine] results in increased expression of LAMB3 mRNA (PMID 15784690)
- [Zidovudine co-treated with Lamivudine] results in increased expression of MARS1 mRNA (PMID 15784690)
- [Zidovudine co-treated with Lamivudine] results in increased expression of MTHFD2 mRNA (PMID 15784690)
- Zidovudine inhibits the reaction [Cyclic AMP results in increased phosphorylation of NDUFB11 protein] (PMID 17904600)
- [Zidovudine co-treated with Lamivudine] results in increased expression of NIBAN1 mRNA (PMID 15784690)
- coenzyme Q10 inhibits the reaction [Zidovudine results in decreased phosphorylation of NOS3 protein] (PMID 23640862)
- [Zidovudine co-treated with Lamivudine] results in increased expression of OGT mRNA (PMID 15784690)
- [Zidovudine co-treated with Lamivudine] results in increased expression of PCK2 mRNA (PMID 15784690)
- [Zidovudine co-treated with Lamivudine] results in increased expression of PSAT1 mRNA (PMID 15784690)
- [Zidovudine co-treated with Lamivudine] results in increased expression of RABEPK mRNA (PMID 15784690)
- [Zidovudine co-treated with Lamivudine] results in decreased expression of RBL1 mRNA (PMID 15784690)
- [Zidovudine co-treated with Lamivudine] results in decreased expression of RBL2 mRNA (PMID 15784690)
- [Zidovudine co-treated with Lamivudine] results in increased expression of RIPK2 mRNA (PMID 15784690)
- [Zidovudine co-treated with Lamivudine] results in increased expression of SLC1A4 mRNA (PMID 15784690)
- [Zidovudine co-treated with Lamivudine] results in increased expression of SLC1A5 mRNA (PMID 15784690)
- SLC22A7 protein results in increased uptake of Zidovudine (PMID 15901346)
- SLC25A19 protein affects the susceptibility to [Zidovudine co-treated with Lamivudine co-treated with Indinavir] (PMID 15951836)
- SLC28A1 protein affects the transport of Zidovudine (PMID 9124315)
- Zidovudine inhibits the reaction [SLC28A1 protein results in increased uptake of Uridine] (PMID 9124315)
- SLC29A3 protein affects the transport of Zidovudine (PMID 19164483)
- [Zidovudine co-treated with Lamivudine] results in increased expression of SLC31A1 mRNA (PMID 15784690)
- [Zidovudine co-treated with Lamivudine] results in increased expression of SLC3A2 mRNA (PMID 15784690)
- [Zidovudine co-treated with Lamivudine] results in increased expression of STC2 mRNA (PMID 15784690)
- [Zidovudine co-treated with Lamivudine] results in increased expression of TCEA1 mRNA (PMID 15784690)
- Ethanol inhibits the reaction [Zidovudine results in increased activity of TK1 protein] (PMID 11923581)
- TK1 gene modified form results in decreased susceptibility to Zidovudine (PMID 8915012)
- TK1 protein affects the transport of Zidovudine (PMID 17067265)
- TK1 protein results in increased susceptibility to Zidovudine (PMID 17067265, 8941356)
- Zidovudine inhibits the reaction [Ethanol results in decreased activity of TK1 protein] (PMID 11923581)
- [Zidovudine co-treated with Lamivudine] results in increased expression of TRIB3 mRNA (PMID 15784690)
- [5-chloro-6-(1-(2-iminopyrrolidinyl) methyl)uracil hydrochloride results in decreased activity of TYMP protein] results in decreased susceptibility to [Zidovudine co-treated with doxifluridine] (PMID 16457948)
- [Zidovudine results in increased activity of TYMP protein] which results in increased susceptibility to doxifluridine (PMID 16457948)
- [Zidovudine co-treated with Lamivudine] results in decreased expression of TYMS mRNA (PMID 15784690)
- [Zidovudine co-treated with Lamivudine] results in decreased expression of TYRP1 mRNA (PMID 15784690)
- [10-hydroxywarfarin binds to and results in decreased activity of UGT2B7 protein] which results in decreased glucuronidation of Zidovudine (PMID 25393417)
- 10-hydroxywarfarin inhibits the reaction [UGT2B7 protein results in increased glucuronidation of Zidovudine] (PMID 25393417)
- [4'-hydroxywarfarin binds to and results in decreased activity of UGT2B7 protein] which results in decreased glucuronidation of Zidovudine (PMID 25393417)
- 4'-hydroxywarfarin inhibits the reaction [UGT2B7 protein results in increased glucuronidation of Zidovudine] (PMID 25393417)
- [7-hydroxywarfarin binds to and results in decreased activity of UGT2B7 protein] which results in decreased glucuronidation of Zidovudine (PMID 25393417)
- 7-hydroxywarfarin inhibits the reaction [UGT2B7 protein results in increased glucuronidation of Zidovudine] (PMID 25393417)
- shikonin inhibits the reaction [UGT2B7 protein results in increased glucuronidation of Zidovudine] (PMID 31128210)
- UGT2B7 protein results in increased glucuronidation of Zidovudine (PMID 10772627, 17898154, 25393417)
- [Warfarin binds to and results in decreased activity of UGT2B7 protein] which results in decreased glucuronidation of Zidovudine (PMID 25393417)
- Warfarin inhibits the reaction [UGT2B7 protein results in increased glucuronidation of Zidovudine] (PMID 25393417)
- [Zidovudine co-treated with Lamivudine] results in increased expression of WARS1 mRNA (PMID 15784690)
- XPC protein results in decreased susceptibility to Zidovudine (PMID 21192964)
- [Zidovudine co-treated with Lamivudine] results in increased expression of YARS1 mRNA (PMID 15784690)

Effects on cell and tissue processes:
- [DTYMK protein affects the susceptibility to Zidovudine] which affects apoptotic process, in Embryo, Mammalian, Myoblasts, Cell Line (PMID 28683400)
- EGR1 protein affects the reaction [[Zidovudine co-treated with Arsenic Trioxide] results in increased apoptotic process], in Hep G2 Cells (PMID 29910624)
- [Zidovudine co-treated with Arsenic Trioxide] results in increased apoptotic process, in Hep G2 Cells (PMID 29910624)
- Zidovudine affects cell cycle, in HL-60 Cells (PMID 2208948)
- Zidovudine affects cell cycle, in Liver, Cell Line, Transformed (PMID 24292225)
- Zidovudine affects cell cycle, in Hep G2 Cells (PMID 24292225)
- Zidovudine affects cell death, in Liver, Cell Line, Transformed (PMID 24292225)
- Zidovudine affects cell death, in Hep G2 Cells (PMID 24292225)
- Zidovudine promotes the reaction [Acrolein results in increased cell death], in Hep G2 Cells (PMID 27238871)
- EGR1 protein affects the reaction [[Zidovudine co-treated with Arsenic Trioxide] results in decreased cell population proliferation], in Hep G2 Cells (PMID 29910624)
- [Zidovudine co-treated with Arsenic Trioxide] results in decreased cell population proliferation, in Hep G2 Cells (PMID 29910624)
- [DTYMK protein affects the susceptibility to Zidovudine] which affects cellular respiration, in Embryo, Mammalian, Myoblasts, Cell Line, Mitochondria (PMID 28683400)
- Acrolein promotes the reaction [Zidovudine results in increased cellular response to DNA damage stimulus], in Hep G2 Cells (PMID 27238871)
- benzyloxycarbonyl-isoleucyl-glutamyl-threonyl-aspartic acid fluoromethyl ketone inhibits the reaction [Acrolein promotes the reaction [Zidovudine results in increased cellular response to DNA damage stimulus]], in Hep G2 Cells (PMID 27238871)
- benzyloxycarbonyl-isoleucyl-glutamyl-threonyl-aspartic acid fluoromethyl ketone inhibits the reaction [Zidovudine results in increased cellular response to DNA damage stimulus], in Hep G2 Cells (PMID 27238871)
- Hydralazine inhibits the reaction [Acrolein promotes the reaction [Zidovudine results in increased cellular response to DNA damage stimulus]], in Hep G2 Cells (PMID 27238871)
- Hydralazine inhibits the reaction [Zidovudine results in increased cellular response to DNA damage stimulus], in Hep G2 Cells (PMID 27238871)
- Zidovudine results in increased cellular response to DNA damage stimulus, in Hep G2 Cells (PMID 27238871)
- Zidovudine results in increased detection of oxidative stress, in Hep G2 Cells (PMID 27041070)
- Zidovudine affects DNA recombination, in Liver, Cell Line, Transformed (PMID 24292225)
- Zidovudine affects DNA recombination, in Hep G2 Cells (PMID 24292225)
- Zidovudine affects DNA repair, in Liver, Cell Line, Transformed (PMID 24292225)
- Zidovudine affects DNA repair, in Hep G2 Cells (PMID 24292225)
- Zidovudine affects DNA replication, in Liver, Cell Line, Transformed (PMID 24292225)
- Zidovudine affects DNA replication, in Hep G2 Cells (PMID 24292225)
- Acrolein promotes the reaction [Zidovudine results in increased histone H3-K4 trimethylation], in Hep G2 Cells (PMID 27238871)
- Zidovudine results in increased histone H3-K4 trimethylation, in Hep G2 Cells (PMID 27238871)
- Acrolein promotes the reaction [Zidovudine results in increased histone H3-K9 acetylation], in Hep G2 Cells (PMID 27238871)
- Hydralazine inhibits the reaction [Acrolein promotes the reaction [Zidovudine results in increased histone H3-K9 acetylation]], in Hep G2 Cells (PMID 27238871)
- Hydralazine inhibits the reaction [Zidovudine promotes the reaction [Acrolein results in increased histone H3-K9 acetylation]], in Hep G2 Cells (PMID 27238871)
- Hydralazine inhibits the reaction [Zidovudine results in increased histone H3-K9 acetylation], in Hep G2 Cells (PMID 27238871)
- Zidovudine promotes the reaction [Acrolein results in increased histone H3-K9 acetylation], in Hep G2 Cells (PMID 27238871)
- Zidovudine results in increased histone H3-K9 acetylation, in Hep G2 Cells (PMID 27238871)
- Zidovudine results in increased lipid biosynthetic process, in Hepatocytes, Cell Line, Tumor (PMID 27089845)
- [DTYMK protein affects the susceptibility to Zidovudine] which affects mitochondrion organization, in Embryo, Mammalian, Myoblasts, Cell Line (PMID 28683400)
- Zidovudine affects negative regulation of cell population proliferation, in Liver, Cell Line, Transformed (PMID 24292225)
- Zidovudine affects negative regulation of cell population proliferation, in Hep G2 Cells (PMID 24292225)
- [DTYMK protein affects the susceptibility to Zidovudine] which affects reactive oxygen species biosynthetic process, in Embryo, Mammalian, Myoblasts, Cell Line (PMID 28683400)
- Zidovudine results in increased regulation of cell size, in HL-60 Cells (PMID 2208948)
- DTYMK protein affects the reaction [Zidovudine affects regulation of mitochondrial membrane permeability], in Embryo, Mammalian, Myoblasts, Cell Line (PMID 28683400)
- [DTYMK protein affects the susceptibility to Zidovudine] which affects regulation of mitochondrial membrane permeability, in Embryo, Mammalian, Myoblasts, Cell Line (PMID 28683400)
- DTYMK protein affects the reaction [Zidovudine affects regulation of mitochondrial membrane potential], in Embryo, Mammalian, Myoblasts, Cell Line (PMID 28683400)
- [DTYMK protein affects the susceptibility to Zidovudine] which affects regulation of mitochondrial membrane potential, in Embryo, Mammalian, Myoblasts, Cell Line (PMID 28683400)
- Zidovudine affects regulation of mitochondrial membrane potential, in Hepatocytes, Cell Line, Tumor (PMID 27089845)
- [10-hydroxywarfarin results in decreased xenobiotic glucuronidation] which results in decreased glucuronidation of Zidovudine, in Microsomes, Liver (PMID 25393417)
- [4'-hydroxywarfarin results in decreased xenobiotic glucuronidation] which results in decreased glucuronidation of Zidovudine, in Microsomes, Liver (PMID 25393417)
- [7-hydroxywarfarin results in decreased xenobiotic glucuronidation] which results in decreased glucuronidation of Zidovudine, in Microsomes, Liver (PMID 25393417)
- [Warfarin results in decreased xenobiotic glucuronidation] which results in decreased glucuronidation of Zidovudine, in Microsomes, Liver (PMID 25393417)
